Peroxisomes
Organism: Homo sapiens
Source: HPA subcellular, main location

Members (20):
- ABCD3, ACAA1, ACBD5, ACOX1, ACOX3, AGPS, DECR2, FAR1, GSTK1, HSD17B4, PECR, PEX1, PEX13, PEX14, PEX19, PLIN1, PXMP4, SCP2, SLC25A17, TMEM41B